Organism: Ocimum basilicum (Sweet basil)

Member: Cinnamyl alcohol dehydrogenase 1, gene CAD1, UniProt Q2KNL5, EC 1.1.1.195
  (E)-cinnamaldehyde + NADPH + H(+) => (E)-cinnamyl alcohol + NADP(+) [RHEA:10392] PMID:16150417
  (E)-coniferaldehyde + NADPH + H(+) => (E)-coniferol + NADP(+) [RHEA:22444] PMID:16150417
  (E)-sinapaldehyde + NADPH + H(+) => (E)-sinapyl alcohol + NADP(+) [RHEA:45704] PMID:16150417
  (E)-4-coumaraldehyde + NADPH + H(+) => (E)-4-coumaroyl alcohol + NADP(+) [RHEA:45724] PMID:16150417
  (E)-caffeyl aldehyde + NADPH + H(+) => (E)-caffeyl alcohol + NADP(+) [RHEA:45728] PMID:16150417
  Cofactors: Zn(2+)
  Regulation: 60% inhibition by 5 mM Ca(+), Mg(+) or Cu(+).
  Function: Involved in the production of citral, a mixture of geranial and neral with a strong lemony scent. Reversibly oxidizes geraniol to produce geranial at half the efficiency compared with its activity with cinnamyl alcohol. Does not use nerol and neral as substrates.
  Evidence for the pathway: experimental (PMID:16150417)
Member: Caffeic acid 3-O-methyltransferase 1, gene COMT1, UniProt Q9XGW0, EC 2.1.1.68
  (E)-caffeate + S-adenosyl-L-methionine = (E)-ferulate + S-adenosyl-L-homocysteine + H(+) [RHEA:20225]
Member: Caffeic acid 3-O-methyltransferase 2, gene COMT2, UniProt Q9XGV9, EC 2.1.1.68
  (E)-caffeate + S-adenosyl-L-methionine = (E)-ferulate + S-adenosyl-L-homocysteine + H(+) [RHEA:20225]
  Function: Catalyzes the conversion of caffeic acid to ferulic acid and of 5-hydroxyferulic acid to sinapic acid. The resulting products may subsequently be converted to the corresponding alcohols that are incorporated into lignins.
Member: Chavicol O-methyltransferase, gene CVOMT1, UniProt Q93WU3, EC 2.1.1.146
  (E)-isoeugenol + S-adenosyl-L-methionine = (E)-isomethyleugenol + S-adenosyl-L-homocysteine + H(+) [RHEA:17081] PMID:11884690
  Function: Phenylpropene O-methyltransferase that catalyzes the methylation of the para-4-hydroxyl of chavicol to methylchavicol. Can also convert eugenol to methyleugenol but with less affinity.
Member: Eugenol synthase 1, gene EGS1, UniProt Q15GI4, EC 1.1.1.318
  (E)-coniferyl acetate + NADPH => eugenol + acetate + NADP(+) [RHEA:24690] PMID:16782809, PMID:17912370
  a coniferyl ester + NADPH => eugenol + a carboxylate + NADP(+) [RHEA:32655] PMID:16782809, PMID:17912370
  Regulation: Inhibited by zinc and copper ions (PubMed:16782809). Repressed by 4-bromo-cinnamyl acetate (PubMed:16782809). Desactivated by the competitive inhibitor EMDF ((7S,8S)-ethyl(7,8-methylene)-dihydroferulate) (PubMed:17912370).
  Function: Catalyzes the synthesis of the phenylpropene eugenol from coniferyl acetate (PubMed:16782809, PubMed:17912370). Phenylpropenes are produced by plants as defense compounds with antimicrobial and antianimal properties, or as floral attractants of pollinators (PubMed:16782809). Eugenol is a characteristic aromatic constituent of spices (PubMed:16782809).
  Evidence for the pathway: experimental (PMID:16782809)
Member: Eugenol O-methyltransferase, gene EOMT1, UniProt Q93WU2, EC 2.1.1.146
  (E)-isoeugenol + S-adenosyl-L-methionine = (E)-isomethyleugenol + S-adenosyl-L-homocysteine + H(+) [RHEA:17081] PMID:11884690

Pathway: phenylpropanoid biosynthesis (aromatic compound metabolism) in Ocimum basilicum (Sweet basil).
